Mechanism of EVs in AKI
Extracellular Vesicles in Acute Kidney Injury: Mechanisms, Biomarkers, and Therapeutic Potential. Qianqian Yan, et al. Int J Nanomedicine. 2025;20(NA). PMC12094478, F3

The mechanism of EVs in AKI. IRI-AKI: After using AIEgens to treat MSC-EVs, MSC-EVs-transferred miRNA-200a-p activated the Keap1-Nrf2 signaling pathway in TECs, thereby restoring renal function in IRI-AKI mice. S-AKI: FRC-EVs were modified with LTH-targeting peptides to navigate EVs to tubule cells, and CD5L in EVs was released into tubule cells to promote mitophagy, inhibit pyroptosis, and thus improve kidney injury. CDDP-AKI: The crosstalk between macrophages and TECs promotes disease progression in a CDDP-AKI mouse model, and autophagy-deficient macrophage (Atg7Δmye mice derived macrophage)-derived EVs damage the mitochondria of TECs in vitro, which possibly through the miR-195a-5p-SIRT3 axis. Created in BioRender. Yan, Q. (2025) https://BioRender.com/x59y496

Text mining of the figure suggests these Homo sapiens genes: KEAP1, CD5L, ATG7, MICE, SIRT3
